Pathway: ergothioneine biosynthesis
Organism: Abyssobacteria bacterium (strain SURF_5)

Class: Amino-acid biosynthesis

Member: Metallopterin-dependent ergothioneine synthase, gene C4520_12325, UniProt A0A3A4NVY7, EC 2.8.1.-
  hercynine + L-cysteine => ergothioneine (thione form) + L-alanine [RHEA:85587] PMID:36186560
  Cofactors: [4Fe-4S] cluster, Mo-bis(molybdopterin guanine dinucleotide), W-bis(molybdopterin guanine dinucleotide), pyridoxal 5'-phosphate
  Function: Transferase involved in the synthesis of ergothioneine, a naturally occurring histidine analog (PubMed:36186560). Catalyzes the transfer of sulfur from cysteine onto trimethylhistidine (hercynine) to form ergothioneine (PubMed:36186560).
  Evidence for the pathway: experimental (PMID:36186560)
